Sycp1 (MGI:MGI:105931)
GO-CAM causal activity model. Organism: Mus musculus.

Annotated activities:
- Sycp1 acts causally upstream of or within chiasma assembly (occurs in oocyte) [genetic interaction: PMID 22164254]
- Sycp1 acts causally upstream of or within regulation of protein localization [mutant phenotype: PMID 16968740]
- Sycp1 acts causally upstream of or within meiotic DNA repair synthesis (occurs in oocyte) [genetic interaction: PMID 22164254]
- Sycp1 acts causally upstream of or within synaptonemal complex assembly (occurs in spermatocyte) [genetic interaction: PMID 22164254]
- Sycp1 acts causally upstream of or within spermatogenesis [genetic interaction: PMID 22164254]
- Sycp1 acts causally upstream of or within sperm DNA condensation (occurs in spermatocyte) [genetic interaction: PMID 22164254]
- Sycp1 acts causally upstream of or within lateral element assembly (occurs in spermatocyte) [genetic interaction: PMID 22164254]
- Sycp1 acts causally upstream of or within synaptonemal complex assembly (occurs in oocyte) [mutant phenotype: PMID 22164254]
- Sycp1 has protein binding; input Syce1 [physical interaction: PMID 16968740]
Other statements:
- Sycp1 (located in autosome (part of spermatocyte; existence starts and ends during pachytene)) [direct assay: PMID 28031483]
- Sycp1 (located in central element (part of spermatocyte)) [direct assay: PMID 23133398]
- Sycp1 (located in central element) [direct assay: PMID 12584241]
- Sycp1 (located in chromosome (part of oocyte)) [direct assay: PMID 10794082]
- Sycp1 (located in condensed nuclear chromosome (part of spermatocyte)) [direct assay: PMID 24891606]
- Sycp1 (located in condensed nuclear chromosome) [direct assay: PMID 22854038]
- Sycp1 (located in male germ cell nucleus (part of spermatocyte)) [direct assay: PMID 17696610]
- Sycp1 (located in synaptonemal complex (part of oocyte)) [direct assay: PMID 18070917]
- Sycp1 (located in synaptonemal complex (part of spermatocyte)) [direct assay: PMID 16968740]
- Sycp1 (located in synaptonemal complex (part of spermatocyte)) [direct assay: PMID 18070917]
- Sycp1 (located in synaptonemal complex (part of spermatocyte)) [direct assay: PMID 27473657]
- Sycp1 (located in synaptonemal complex) [direct assay: PMID 12815066]
- Sycp1 (located in synaptonemal complex) [direct assay: PMID 30718482]
- Sycp1 (located in transverse filament (part of germ cell of ovary; part of primary oocyte)) [direct assay: PMID 15870106]
- Sycp1 (located in transverse filament (part of spermatocyte)) [direct assay: PMID 22711701]
- Sycp1 (located in transverse filament) [direct assay: PMID 21539824]